Transcription factor: HMGN1 (high mobility group nucleosome binding domain 1)
Species: Homo sapiens
Database: OmniPath curated transcription factor targets

Targets, with the resources that list them (3):
- TFF1 (trefoil factor 1): TRRUST; PMID 17938209
- PCNA (proliferating cell nuclear antigen): TRRUST; PMID 22393258
- FOS (Fos proto-oncogene, AP-1 transcription factor subunit): TRRUST; PMID 17938209
